Curated chemical-gene interactions, Comparative Toxicogenomics Database
Organism: Xenopus laevis

Effects on cell and tissue processes:
- the compound affects G protein-coupled serotonin receptor activity, in Oocytes (PMID 20307506)

Compound: alisol C 23-acetate (MeSH C457234)
